Oxidative phosphorylation in Paracentrotus lividus (Common sea urchin)

Class: Energy metabolism

Member: Cytochrome c oxidase subunit 1, gene COI, UniProt P12700, EC 7.1.1.9
  4 Fe(II)-[cytochrome c] + O2 + 8 H(+)(in) => 4 Fe(III)-[cytochrome c] + 2 H2O + 4 H(+)(out) [RHEA:11436]
  Cofactors: heme, Cu cation
  Location: Mitochondrion inner membrane; Multi-pass membrane protein
  Evidence for the pathway: by similarity
